Text mining of the figure suggests these Homo sapiens genes: KLRK1, CGAS, NFKB1, NFKB2, REL, RELA, RELB, IRF3

Caption: Combination treatments of adoptive NK cells with other Immunotherapies could improve outcomes. (A) Adoptive transfer of NK cells combined with checkpoint inhibitor blockade could increase overall NK cytotoxicity and cytokine production and help control tumor and activate the adaptive immune response. (B) NK cell therapy combined with oncolytic virotherapy (OV) could improve therapeutic efficacy. Depletion of endogenous NK cells would reduce the natural antiviral response and increase OV mediated tumor lysis, and adoptive transfer of NK cells would increase NK cell effector functions and enhance the antitumor response. (C) STING-dependent tumor rejection activated by cGAS expression from tumor cells () can be enhanced by combination therapy of STING agonists with NK cells. This would provide enhanced tumor lysis through further activation of the STING pathway, not only activating the innate immunity by stimulating expression of cytokines and Type I IFNs, but by increasing the presence of NK cell activating receptors ligands, which could enhance adoptive NK cell therapy antitumor responses.
Paper: Natural Killer Cells: The Linchpin for Successful Cancer Immunotherapy. Kari A. Shaver, et al. Front Immunol. 2021;12:679117. PMC8115550, F3
Pathway figure: Combination treatments of adoptive NK cells with other Immunotherapies could improve outcomes
